2-Carboxy-D-arabinitol (cpd02054) in ModelSEED biochemistry

formula C6H11O7, charge -1, mass 195.0; SMILES O=C([O-])C(O)(CO)[C@H](O)[C@H](O)CO; InChIKey XONDRGRALZTVKD-ZMIZWQJLSA-M

Synonyms: 2-C-(hydroxymethyl)-D-ribonate; 2-carboxylato-D-arabinitol anion; Hamamelose

KEGG C03215; MetaCyc 2-CARBOXY-D-ARABINITOL; ChEBI 58008

Formed in:
- H2O + 2-Carboxy-D-arabinitol 1-phosphate => Phosphate + 2-Carboxy-D-arabinitol (rxn02909, EC 3.1.3.63)
- hamamelose <=> 2-Carboxy-D-arabinitol (rxn28905)
- 2-Biphenylol => 2 Phosphate + 2-Carboxy-D-arabinitol (rxn31056)
Consumed in:
- 2-Carboxy-D-arabinitol <=> CPDQT-9 (rxn31057)